Proposed pathway for the post-polyketide steps in oleandomycin biosynthesis
Functional Analysis of OleY l-Oleandrosyl 3-O-Methyltransferase  of the Oleandomycin Biosynthetic Pathway in  Streptomyces antibioticus. Leticia Rodríguez, et al. J Bacteriol. 2001 Sep;183(18):5358-5363. PMC95419, F5
